Reaction: GDP-L-fucose + Paragloboside <=> GDP + III3Fuc-nLc4Cer
KEGG reaction R06025

## Equation
GDP-L-fucose + Paragloboside <=> GDP + III3Fuc-nLc4Cer

## Pathways
  Glycosphingolipid biosynthesis - lacto and neolacto series (map00601)
  Metabolic pathways (map01100)

## Enzymes
  4-galactosyl-N-acetylglucosaminide 3-alpha-L-fucosyltransferase (EC 2.4.1.152)
  3-galactosyl-N-acetylglucosaminide 4-alpha-L-fucosyltransferase (EC 2.4.1.65)
  (EC 2.4.1.-)

## Orthologs
  galactoside 3(4)-fucosyltransferase 3 (FUT3, K00716): human FUT3
  4-galactosyl-N-acetylglucosaminide 3-alpha-L-fucosyltransferase (FUT9, K03663): human FUT9
  galactoside alpha-1,3-fucosyltransferase 4 (FUT4, K07632): human FUT4
  galactoside alpha-1,3-fucosyltransferase 5 (FUT5, K07633): human FUT5
  galactoside alpha-1,3-fucosyltransferase 6 (FUT6, K07634): human FUT6
